Organism: Arabidopsis thaliana
Source: AGRIS AtRegNet

Repressed targets (2):
- GN (AT1G13980), sec7 domain-containing protein: direct, Xie et al. 2010, PMID 20675570
- CDKB1;1 (AT3G54180), cyclin-dependent kinase B1;1: direct, Xie et al. 2010, PMID 20675570

Targets with no stated sign (11):
- AT1G07270, Cell division control, Cdc6: direct, Xie et al. 2010, PMID 20675570
- SEX1 (AT1G10760), Pyruvate phosphate dikinase, PEP/pyruvate binding domain-containing protein: direct, Xie et al. 2010, PMID 20675570
- CYCT1;1 (AT1G35440), cyclin T1;1: direct, Xie et al. 2010, PMID 20675570
- AT1G69580, Homeodomain-like superfamily protein: direct, Xie et al. 2010, PMID 20675570
- CDC6 (AT2G29680), cell division control 6: direct, Xie et al. 2010, PMID 20675570
- LBD18 (AT2G45420), LOB domain-containing protein 18: direct, Xie et al. 2010, PMID 20675570
- AT3G22870, F-box and associated interaction domains-containing protein: direct, Xie et al. 2010, PMID 20675570
- RLP38 (AT3G23120), receptor like protein 38: direct, Xie et al. 2010, PMID 20675570
- CDC2 (AT3G48750), cell division control 2: direct, Xie et al. 2010, PMID 20675570
- NAC6 (AT5G39610), NAC domain containing protein 6: direct, Xie et al. 2010, PMID 20675570
- CYCD4;1 (AT5G65420), CYCLIN D4;1: direct, Xie et al. 2010, PMID 20675570

Regulon: FLP regulon
Regulator gene: AT1G14350, Duplicated homeodomain-like superfamily protein
